Phosphorylated zinc finger protein MSN4 (Zinc finger protein MSN4, MSN4, UniProt P33749)

Organism: Saccharomyces cerevisiae S288C
Modifications: Phosphate on MSN4

Function:
Positive transcriptional factor that acts as a component of the stress responsive system. Recognizes and binds to the stress response element (STRE) which is involved in the response to various forms of stress (heat, oxidative, osmotic, etc.). Involved in the regulation of the CTT1, DDR2, HSP12 genes. - UniProt

Regulation:
Mitogen-activated protein kinase HOG1 activates (+) Phosphorylated zinc finger protein MSN4
Phosphorylated zinc finger protein MSN4 activates (+) Pheromone receptor transcription factor